Sorsby fundus dystrophy
KEGG disease H00732
Category: Nervous system disease

Sorsby fundus dystrophy is an autosomal dominant disorder characterized by macular degeneration with bilateral central visual loss. The lesions progress into outer retina, resulting in further loss of peripheral vision. The onset is usually in the third to fifth decade of life. The tissue inhibitor of metalloproteinase 3 (TIMP3) is associated with the disease.

Genes
TIMP3 (TIMP metallopeptidase inhibitor 3)

Classification
Human diseases in ICD-11 classification > 09 Diseases of the visual system > Disorders of the eyeball posterior segment > Disorders of the choroid > 9B61  Choroidal dystrophy

Cross-references
ICD-11: 9B61
MeSH: C564992
OMIM: 136900

References
Hamilton WK et al. Sorsby's fundus dystrophy. Ophthalmology 96:1755-62 (1989) PMID:2695876
Weisinger HS and Pesudovs K. Sorsby's fundus dystrophy. Optometry 72:435-40 (2001)
Steinmetz RL et al. Abnormal dark adaptation and rhodopsin kinetics in Sorsby's fundus dystrophy. Invest Ophthalmol Vis Sci 33:1633-6 (1992) PMID:1559761
Musarella MA. Molecular genetics of macular degeneration. Doc Ophthalmol 102:165-77 (2001) doi:10.1023/a:1017510515893
Li Z et al. TIMP3 mutation in Sorsby's fundus dystrophy: molecular insights. Expert Rev Mol Med 7:1-15 (2005) doi:10.1017/S1462399405010045
